Pathway figure: Cephamycin biosynthetic pathway
Paper: Applications of Gene Replacement Technology to Streptomyces clavuligerus Strain Development for Clavulanic Acid Production. A. S. Paradkar, et al. Appl Environ Microbiol. 2001 May;67(5):2292-2297. PMC92869, F1

Caption: Cephamycin biosynthetic pathway. Abbreviated names of biosynthetic enzymes and their corresponding genes are given in parentheses.
